Organism: Plasmodium falciparum 3D7
Source: Malaria Parasite Metabolic Pathways (MPMP)

Proteins in the map:
- AP2-mu: PF3D7_1218300 (AP-2 complex subunit mu)
- EPS15: PF3D7_1025000 (eps15-like protein)
- Kelch13: PF3D7_1343700 (kelch protein K13)
- KIC1-9: PF3D7_0813000 (kelch13 interaction candidate kic7)
- Rab5x (EC 3.6.5.2): PF3D7_1310600 (ras-related protein Rab-5B secretory complex protein 61 alpha)
- Rab7 (EC 3.6.5.2): PF3D7_0903200 (ras-related protein RAB7)
- UBP1 (EC 3.4.19.12): PF3D7_0104300 (ubiquitin carboxyl-terminal hydrolase 1, putative)
- VPS45: PF3D7_0216400 (vacuolar protein sorting-associated protein 45, putative)

The pathway described above is: Endocytosis

Category: Physiology > Hemoglobin digestion in the food vacuole
